MNXR167191: reaction in the MetaNetX namespace

Reaction: 2-hydroxyhexadecanoyl-CoA + sphinganine = N-(2-hydroxyhexadecanoyl)-sphinganine + H(+) + CoA
Mass and charge balanced.

The same reaction in each source database:
- Rhea 36647: 2-hydroxyhexadecanoyl-CoA + sphinganine = N-(2-hydroxyhexadecanoyl)-sphinganine + CoA + H(+)
